# hypothetical protein (PA2331)

Organism: Pseudomonas aeruginosa PAO1
Location: Unknown
General function: oxidation-reduction process
Specific function: peroxiredoxin activity

## Gene Ontology
Function: peroxiredoxin activity
Process: oxidation-reduction process